PLAT: pathway-derived functional interactions
Reactome functional interaction network. Organism: Homo sapiens.

- PLAT acts on [catalysis] FGA, FGB, FGG, PDGFC, PDGFD.
- PLAT acts on and is acted on by [catalysis, same complex, shared input] PLG.
- PLAT is acted on by [activation] ANXA2, F2, S100A10, UBE2D1.
- PLAT is acted on by [catalysis, same complex, shared input] SERPINE1.
- PLAT is acted on by [expression control] ATF2, CREB1, CREM, ELK1, JUN, JUND, NFIC, TFAP2A.
- PLAT is functionally linked, without direction, to [same complex, shared input] ITGAM, ITGB2, LRP1.